Organism: Saccharomyces cerevisiae S288C
Assembly: Heterodimer

Components:
- TOA1 (Transcription initiation factor IIA large subunit, UniProt P32773), 1 copy
- TOA2 (Transcription initiation factor IIA subunit 2, UniProt P32774), 1 copy

Evidence: physical interaction evidence used in manual assertion (ECO:0000353); intact:EBI-796683
References: PMID 17560669

Complex: Transcription factor TFIIA complex
Complex Portal accession: CPX-1633
Also called: Transcription initiation factor IIA complex; TFIIA

Transcription factor complex that regulates transcription initiation from RNA polymerase II promoters. Binding to the transcription factor complex TFIID-TBP enhances assembly of the transcriptional preinitiation complex PIC and its binding to the DNA at the TATA-box by displacing transcription inhibitors.

Properties: The large subunit, TOA1, interacts with DNA.

Gene Ontology: positive regulation of transcription from RNA polymerase II promoter (GO:0045944); positive regulation of transcription initiation from RNA polymerase II promoter (GO:0060261); RNA polymerase II core promoter proximal region sequence-specific DNA binding (GO:0000978); nucleus (GO:0005634); RNA polymerase II transcriptional preinitiation complex assembly (GO:0051123); transcription factor TFIIA complex (GO:0005672)